MNXR135295: (+)-Camphor,reduced-rubredoxin:oxygen oxidoreductase (1,2-lactonizing)

Reaction: (1R,4R)-bornane-2,5-dione (MNXM1363755) + O2 (MNXM735438) + Reduced rubredoxin (MNXM739110) = (1R,4R)-5-oxo-1,2-campholide (MNXM1371518) + Oxidized rubredoxin (MNXM739058) + H2O (WATER)
Not balanced or not checked.
Compounds:
- (1R,4R)-bornane-2,5-dione (MNXM1363755; chebi:15392), C10H14O2, charge 0, SMILES CC1(C)[C@H]2CC(=O)[C@]1(C)CC2=O
- O2 (MNXM735438; chebi:15379), O2, charge 0, SMILES O=O
- Reduced rubredoxin (MNXM739110; seedM:cpd11651)
- (1R,4R)-5-oxo-1,2-campholide (MNXM1371518; chebi:18130), C10H14O3, charge 0, SMILES CC1(C)[C@H]2CC(=O)O[C@]1(C)CC2=O
- Oxidized rubredoxin (MNXM739058; seedM:cpd11681)
- H2O (WATER; mnx:WATER), H2O, charge 0, SMILES [H]O[H]
EC numbers: 1.14.15.2 (Transferred entry: 1.14.14.108)

The same reaction in each source database:
- ModelSEED rxn06589 ((+)-Camphor,reduced-rubredoxin:oxygen oxidoreductase (1,2-lactonizing); (+)-Camphor,reduced-rubredoxin:oxygen oxidoreductase; (1,2-lactonizing); R04102): O2 + 2,5-Diketocamphane + Reduced rubredoxin = H2O + 5-Oxo-1,2-campholide + Oxidized rubredoxin
